AT1G28660, GDSL esterase/lipase (Arabidopsis thaliana)

Lipid-related gene in the LIPID MAPS Proteome Database (LMP010261). Gene ID 839766. UniProt Q9FPE4.

EC Number: 3.1.1.-
Similarity: Belongs to the 'GDSL' lipolytic enzyme family. {ECO:0000305}.
Subcellular Location: Secreted {ECO:0000305}.
BioCyc pathways: sinapate ester biosynthesis
GO function: hydrolase activity, acting on ester bonds (IEA)
GO process: lipid catabolic process (IEA)
GO component: extracellular region (IEA)
Domains: Lipase, GDSL